Gna15 (MGI:MGI:95770)
Organism: Mus musculus
Type: Gene Ontology causal activity model

Annotated activities:
- Gna15 has GTPase activity [author statement supported by traceable reference: PMID 8838318]
- Gna15 acts causally upstream of or within phospholipase C-activating G protein-coupled receptor signaling pathway [mutant phenotype: PMID 10629036]
- Gna15 acts causally upstream of or within G protein-coupled receptor signaling pathway [author statement supported by traceable reference: PMID 8838318]